A human disease entry

Genes
* GABBR2 (gamma-aminobutyric acid type B receptor subunit 2)

Pathways
* GABAergic synapse (hsa04727)
* Neuroactive ligand signaling (hsa04082)

Networks
* Neuroactive ligand signaling (nt06544)

The disease described above: Neurodevelopmental disorder with poor language and loss of hand skills
KEGG disease H02891
Category: Congenital malformation

Neurodevelopmental disorder with poor language and loss of hand skills (NDPLHS) is an autosomal dominant disorder characterized by a cascade of intellectual, motor, and social disabilities, presenting with head growth arrest, stereotyped hand movements, loss of language skills, and epilepsy. Mutations in the GABBR2 gene lead to this disease. GABBR2-mediated gamma-aminobutyric acid signaling has been reported to be a critical factor in determining the severity and nature of neurodevelopmental phenotypes.

Classification
* Human diseases in ICD-11 classification > 20 Developmental anomalies > LD90  Conditions with disorders of intellectual development as a relevant clinical feature
* Pathway-based classification of diseases > Cellular process > nt06544  Neuroactive ligand signaling

Cross-references
* ICD-11: LD90.Y
* OMIM: 617903

References
* Yoo Y et al. GABBR2 mutations determine phenotype in rett syndrome and epileptic encephalopathy. Ann Neurol 82:466-478 (2017) doi:10.1002/ana.25032
* Vuillaume ML et al. A novel mutation in the transmembrane 6 domain of GABBR2 leads to a Rett-like phenotype. Ann Neurol 83:437-439 (2018) doi:10.1002/ana.25155
